Text mining of the figure suggests these Homo sapiens genes: PDK1, PTEN, AR, MTOR
Text mining of the figure suggests these Mus musculus genes: Pdk1, Pten, Ar, Mtor

Caption: The PI3K/PTEN/Akt pathway. Binding of growth factors to the receptor tyrosine kinase activates the receptor complex, which in turn recruits and activates PI3K. Activated PI3K converts PIP2 to PIP3, which subsequently mediates the phosphorylation of Akt through PDK1. Phosphorylated Akt is active on a wide range of substrates, but one of its most important targets is mTOR, which is involved in cell growth, proliferation, and survival. Activated Akt also interacts with androgen receptor (AR) in an androgen-independent manner, leading to over-activation of the AR signaling pathway in castration resistant prostate cancer. PTEN is a tumor suppressor that negatively regulates the pathway by removing the 3-phosphate from PIP3, converting it back to PIP2. Loss of PTEN leads to over-activation of Akt which, in turn, is associated with uncontrolled cell proliferation, decreased apoptosis, and enhanced tumor angiogenesis.
Paper: Genomic Rearrangements of PTEN in Prostate Cancer. Sopheap Phin, et al. Front Oncol. 2013;3:240. PMC3775430, F1
Pathway figure: PI3K/PTEN/Akt pathway
